INTS11 (cleavage and polyadenylation specific factor 3-like)
Signalling relations curated in SPIKE. Organism: Homo sapiens.

Interacts with: MDFI (IP) [PMID 16189514, 16713569]; TRIP13 (IP) [PMID 16189514]; PLSCR1 (IP) [PMID 16189514, 16713569]